lncRNA: T-ALL-R-lncR1
Species: Homo sapiens
Database: OmniPath curated lncRNA targets

Targets, direction not stated (4):
- THAP1 (THAP domain containing 1): ncRDeathDB; PMID 23906015
- CASP3 (caspase 3): ncRDeathDB; PMID 23906015
- DIABLO (diablo IAP-binding mitochondrial protein): ncRDeathDB; PMID 23906015
- PAWR (pro-apoptotic WT1 regulator): ncRDeathDB; PMID 23906015
